Reactions and enzymes of one metabolic pathway
1. L-serine = 2-aminoprop-2-enoate + H2O
   enzyme: L-serine ammonia-lyase (EC 4.3.1.17) [Homo sapiens SDS, SDSL, SRR; Mus musculus Sds, Sdsl, Srr; Saccharomyces cerevisiae S288C CHA1, SDL1, YIL168W; Escherichia coli K-12 sdaA, sdaB, tdcB, tdcG; Arabidopsis thaliana SR; Bacillus subtilis subsp. subtilis str. 168 sdaAA, sdaAB]; no enzyme assigned
   note: a part of multi-step reaction   ec 4.3.1.17 (see R00220, R00590+R08698)   unclear reaction (see R00590+R08699); natural substrates
   ids: KEGG R00590; MetaCyc RXN-15125; BRENDA BR50833
2. 2-aminoprop-2-enoate = 2-iminopropanoate
   enzyme:  (EC SPONTANEOUS); tryptophanase (EC 4.1.99.1) [Escherichia coli K-12 tnaA]; tyrosine phenol-lyase (EC 4.1.99.2); L-serine ammonia-lyase (EC 4.3.1.17) [Homo sapiens SDS, SDSL, SRR; Mus musculus Sds, Sdsl, Srr; Saccharomyces cerevisiae S288C CHA1, SDL1, YIL168W; Escherichia coli K-12 sdaA, sdaB, tdcB, tdcG; Arabidopsis thaliana SR; Bacillus subtilis subsp. subtilis str. 168 sdaAA, sdaAB]; cysteine-S-conjugate beta-lyase (EC 4.4.1.13) [Homo sapiens KYAT1, KYAT3; Mus musculus Kyat1, Kyat3; Saccharomyces cerevisiae S288C IRC7, STR3; Escherichia coli K-12 malY, metC; Arabidopsis thaliana At3g57050; Bacillus subtilis subsp. subtilis str. 168 patB, metC]; L-cysteate sulfo-lyase (EC 4.4.1.25); L-cysteine desulfidase (EC 4.4.1.28) [Escherichia coli K-12 metC; Arabidopsis thaliana LCD]; L-cystine beta-lyase (EC 4.4.1.35) [Arabidopsis thaliana CORI3]
   note: natural substrates
   ids: MetaCyc RXN-15124; BRENDA BR50834
3. 2-iminopropanoate + H2O = pyruvate + NH3
   enzyme: 2-iminobutanoate/2-iminopropanoate deaminase (EC 3.5.99.10) [Homo sapiens RIDA; Mus musculus Rida; Escherichia coli K-12 ridA; Arabidopsis thaliana RIDA; Bacillus subtilis subsp. subtilis str. 168 ridA]; tryptophanase (EC 4.1.99.1) [Escherichia coli K-12 tnaA]; tyrosine phenol-lyase (EC 4.1.99.2); L-serine ammonia-lyase (EC 4.3.1.17) [Homo sapiens SDS, SDSL, SRR; Mus musculus Sds, Sdsl, Srr; Saccharomyces cerevisiae S288C CHA1, SDL1, YIL168W; Escherichia coli K-12 sdaA, sdaB, tdcB, tdcG; Arabidopsis thaliana SR; Bacillus subtilis subsp. subtilis str. 168 sdaAA, sdaAB]; cysteine-S-conjugate beta-lyase (EC 4.4.1.13) [Homo sapiens KYAT1, KYAT3; Mus musculus Kyat1, Kyat3; Saccharomyces cerevisiae S288C IRC7, STR3; Escherichia coli K-12 malY, metC; Arabidopsis thaliana At3g57050; Bacillus subtilis subsp. subtilis str. 168 patB, metC]; L-cysteate sulfo-lyase (EC 4.4.1.25); L-cysteine desulfidase (EC 4.4.1.28) [Escherichia coli K-12 metC; Arabidopsis thaliana LCD]; L-cystine beta-lyase (EC 4.4.1.35) [Arabidopsis thaliana CORI3]
   note: natural substrates
   ids: MetaCyc RXN-15127; BRENDA BR50835
Gene names in square brackets are Swiss-Prot proteins with that EC number.

Pathway: L-serine degradation (MetaCyc pathway; reactions matched in BKMS-react)